Blood clotting cascade
Pan troglodytes pathway, WikiPathways WP887
This pathway was inferred from Homo sapiens pathway WP272(r30179)] with a 69% conversion rate.
Classified as: coagulation cascade pathway

Coagulation is a complex process by which blood forms clots. It is an important part of hemostasis (the cessation of blood loss from a damaged vessel), wherein a damaged blood vessel wall is covered by a platelet and fibrin-containing clot to stop bleeding and begin repair of the damaged vessel. Disorders of coagulation can lead to an increased risk of bleeding (hemorrhage) or clotting (thrombosis).

Source: Wikipedia

Interactions (the order is not curated; it follows the arrows of the diagram):
1. F12 -> Factor XIIa
2. VWF -> (F8A1, F8)
3. (F8A1, F8) -> Factor VIIIa
4. F11 -> Factor XIa (promoted by Factor XIIa)
5. F5 -> Factor Va
6. Factor Va -> Prothrombinase Complex
7. F9 -> Factor IXa (promoted by Factor XIa)
8. F10 -> Factor Xa (promoted by Factor VIIIa, Factor VIIa, Factor IXa)
9. Factor Xa -> Prothrombinase Complex
10. Tissue Injury -> Tissue Factor
11. F13B -> Factor XIIIa
12. Factor XIIIa -> Fibrin Polymer
13. Fibrin Polymer -> Fibrin
14. Fibrin -> Fibrin Split Products (promoted by Plasmin)
15. F7 -> Factor VIIa (promoted by Tissue Factor)
16. F2 -> Thrombin (promoted by Prothrombinase Complex)
17. (FGG, FGB, FGA) -> Fibrin Monomer (promoted by Thrombin)
18. Fibrin Monomer -> Fibrin Polymer
19. PLAU -> PLG
20. PLG -> Plasmin
21. SERPINF2 -> Plasmin
22. (SERPINB2, SERPINE1) -> PLAT
23. PLAT -> PLG

Genes and proteins (20): F10, F2, F12, FGG, PLG, F9, F8A1, PLAU, FGB, VWF, F5, F13B, F11, SERPINF2, PLAT, SERPINB2, SERPINE1, F8, F7, FGA

Metabolites: Fibrin

Diagram labels: Intrinsic Pathway; Extrinsic Pathway; Thrombolysis
References:
- Luchtman-Jones L et al. (1995) The current status of coagulation. Ann Med. PMID 7741998